Ortholog: secoisolariciresinol dehydrogenase
KEGG ortholog K19650
Symbol: SDH
EC: 1.1.1.331

Reactions catalysed
Secoisolariciresinol + 2 NAD+ <=> Matairesinol + 2 NADH + 2 H+ (R10129)

Pathways
Biosynthesis of various plant secondary metabolites (map00999)
Metabolic pathways (map01100)
Biosynthesis of secondary metabolites (map01110)

Modules
Podophyllotoxin biosynthesis, coniferyl alcohol => podophyllotoxin (M00902)

Functional classification
Enzymes > 1. Oxidoreductases > 1.1  Acting on the CH-OH group of donors > 1.1.1  With NAD+ or NADP+ as acceptor > 1.1.1.331  secoisolariciresinol dehydrogenase

References
Xia ZQ et al. Secoisolariciresinol dehydrogenase purification, cloning, and functional expression. Implications for human health protection. J Biol Chem 276:12614-23 (2001) doi:10.1074/jbc.M008622200
Lau W and Sattely ES. Six enzymes from mayapple that complete the biosynthetic pathway to the etoposide aglycone. Science 349:1224-8 (2015) doi:10.1126/science.aac7202
